Automatic matches of the figure's words to Homo sapiens gene names (unchecked): MAPK1, MAPK8, MAPK14, STAG1, FOS, MAPK10, MAPK3, MAPK12, MAPK13, MAPK9, MAPK11

Paper: Plasticity within striatal direct pathway neurons following neonatal dopamine depletion is mediated through a novel functional coupling of serotonin 5-HT2 receptors to the ERK 1/2 Map Kinase pathway. Pierre Brown, et al. J Comp Neurol. ;498(3):415-430. PMC2585776
